Regulon: LexA regulon
Organism: Dechloromonas aromatica RCB
Source: RegPrecise 3
Regulator type: Transcription factor
Regulation mode: repressor
Size: 11 genes in 5 operons
Method: comparative genomics reconstruction; positions are relative to the first gene's start codon
Biological process: SOS response
Effector: DNA damage
Regulator family: LexA
Regulator locus tag: Daro_1939
Regulog: LexA - Various betaproteobacteria

Regulated operons:
- lexA-imuA-imuB-dnaE2. Site: TACTGTACAAAAATACAGTC at -44 (score 6.1). Genes: lexA (Daro_1939): SOS-response repressor and protease LexA (EC 3.4.21.88); imuA (Daro_1940): Predicted RecA/RadA recombinase; imuB (Daro_1941): DNA polymerase-like protein PA0670; dnaE2 (Daro_1942): DNA polymerase III alpha subunit (EC 2.7.7.7).
- ruvA-yhhT-ruvB. Site: AACTGTGTGAAAATACAGTA at -47 (score 5.7). Genes: ruvA (Daro_4062): Holliday junction DNA helicase RuvA; yhhT (Daro_4061): Putative membrane protein; ruvB (Daro_4060): Holliday junction DNA helicase RuvB.
- uvrA. Site: TGCTGTATAAAAAAACAGCC at -85 (score 6.2). Genes: uvrA (Daro_0473): Excinuclease ABC subunit A.
- recA-recX. Site: TACTGTATTTATACACAGTA at -146 (score 5.8). Genes: recA (Daro_4152): Recombinase A; recX (Daro_4151): Regulatory protein RecX.
- dinB. Site: GGCTGTATATTTATACAGCC at -262 (score 6). Genes: dinB (Daro_2123): DNA polymerase IV (EC 2.7.7.7).
